6-deoxo-28-nortyphasterol + 2 reduced [NADPH--hemoprotein reductase] + 2 O2 = 28-nortyphasterol + 2 oxidized [NADPH--hemoprotein reductase] + 3 H2O + 2 H(+)
Rhea reaction RHEA:70135

Participants:
- 6-deoxo-28-nortyphasterol: CHEBI:188992; formula C27H48O3, charge 0; SMILES CC(C)C[C@@H](O)[C@H](O)[C@@H](C)[C@H]1CC[C@H]2[C@@H]3CC[C@H]4C[C@H](O)CC[C@]4(C)[C@H]3CC[C@]12C
- 2 x reduced [NADPH--hemoprotein reductase]: GENERIC:11964; reactive part FMNH2 (CHEBI:57618)
- 2 x O2 [dioxygen]: CHEBI:15379; formula O2, charge 0; SMILES O=O
- 28-nortyphasterol: CHEBI:188994; formula C27H46O4, charge 0; SMILES CC(C)C[C@@H](O)[C@H](O)[C@@H](C)[C@H]1CC[C@H]2[C@@H]3CC(=O)[C@H]4C[C@H](O)CC[C@]4(C)[C@H]3CC[C@]12C
- 2 x oxidized [NADPH--hemoprotein reductase]: GENERIC:11965; reactive part FMN (CHEBI:58210)
- 2 x H(+) [hydron]: CHEBI:15378; formula H, charge 1; SMILES [H+]
- 3 x H2O [water]: CHEBI:15377; formula H2O, charge 0; SMILES O
Reaction SMILES (left to right): [H][C@@]12CC[C@]3([H])[C@]([H])(CC[C@@]4(C)[C@@]3([H])CC[C@]4([H])[C@H](C)[C@@H](O)[C@H](O)CC(C)C)[C@@]1(C)CC[C@@H](O)C2.CC1=C(C)C=C2C(=C1)NC1=C(NC(=O)NC1=O)N2C[C@H](O)[C@H](O)[C@H](O)COP(=O)([O-])[O-].CC1=C(C)C=C2C(=C1)NC1=C(NC(=O)NC1=O)N2C[C@H](O)[C@H](O)[C@H](O)COP(=O)([O-])[O-].O=O.O=O>>[H][C@@]12CC(=O)[C@@]3([H])C[C@H](O)CC[C@]3(C)[C@@]1([H])CC[C@@]1(C)[C@@]2([H])CC[C@]1([H])[C@H](C)[C@@H](O)[C@H](O)CC(C)C.CC1=C(C)C=C2C(=C1)/N=C1/C(=O)[N-]C(=O)N=C1N2C[C@H](O)[C@H](O)[C@H](O)COP(=O)([O-])[O-].CC1=C(C)C=C2C(=C1)/N=C1/C(=O)[N-]C(=O)N=C1N2C[C@H](O)[C@H](O)[C@H](O)COP(=O)([O-])[O-].[H]O[H].[H]O[H].[H]O[H].[H+].[H+]
Status: approved, chemically balanced.
Comment: Multi-step reaction: RHEA:70139 and RHEA:70143

Enzymes curated in Swiss-Prot (1 proteins, 1 organisms):
- Arabidopsis thaliana (Mouse-ear cress): CYP85A2, Cytochrome P450 85A2 (Q940V4; physiological direction left-to-right; experimental; PMID:11402205)

Literature: PMID:22170941
